Organism: Bacillus cereus (strain ATCC 10987 / NRS 248)

Sub-pathway: heme A from heme O
Step 1 of 1: Heme A synthase, gene ctaA (BCE_3993), UniProt Q732C1, EC 1.17.99.9
  Fe(II)-heme o + 2 A + H2O => Fe(II)-heme a + 2 AH2 [RHEA:63388]
  Cofactors: heme b
  Location: Cell membrane; Multi-pass membrane protein
  Function: Catalyzes the conversion of heme O to heme A by two successive hydroxylations of the methyl group at C8. The first hydroxylation forms heme I, the second hydroxylation results in an unstable dihydroxymethyl group, which spontaneously dehydrates, resulting in the formyl group of heme A.
  Evidence for the pathway: by sequence model

Pathway: heme A biosynthesis (porphyrin-containing compound metabolism) in Bacillus cereus (strain ATCC 10987 / NRS 248).
